Organism: Chlorobium chlorochromatii (strain CaD3)

Member: Elongation factor P, gene efp (Cag_0361), UniProt Q3ATP1
  Location: Cytoplasm
  Function: Involved in peptide bond synthesis. Stimulates efficient translation and peptide-bond synthesis on native or reconstituted 70S ribosomes in vitro. Probably functions indirectly by altering the affinity of the ribosome for aminoacyl-tRNA, thus increasing their reactivity as acceptors for peptidyl transferase.
  Evidence for the pathway: by sequence model

Pathway: polypeptide chain elongation (protein biosynthesis) in Chlorobium chlorochromatii (strain CaD3).
